UTP25 (SGD:S000001353)
GO-CAM causal activity model. Organism: Saccharomyces cerevisiae S288C.

Annotated activities:
- UTP25 has U3 snoRNA binding [direct assay: PMID 20528918]
- UTP25 acts in ribosomal small subunit biogenesis [mutant phenotype: PMID 20528918]
- UTP25 acts in maturation of SSU-rRNA from tricistronic rRNA transcript (SSU-rRNA, 5.8S rRNA, LSU-rRNA) [mutant phenotype: PMID 20884785]
- UTP25 has rRNA binding [direct assay: PMID 20528918]
Other statements:
- UTP25 (located in nucleolus) [high throughput direct assay: PMID 14562095]
- UTP25 (located in nucleus) [high throughput direct assay: PMID 14690591]
- UTP25 (part of small-subunit processome) [physical interaction: PMID 20528918]
- maturation of SSU-rRNA from tricistronic rRNA transcript (SSU-rRNA, 5.8S rRNA, LSU-rRNA)